Pathway figure: Emergence of MUC1 in Mammals for Adaptation of Barrier Epithelia
Paper: Emergence of MUC1 in Mammals for Adaptation of Barrier Epithelia. Donald W. Kufe. Cancers (Basel). 2022 Oct;14(19):4805. PMC9564314, F7
Text mining of the figure suggests these Homo sapiens genes: JAK1, STAT3, MUC1, SRM

Caption: MUC1-C activates JAK1→STAT3 signaling in an auto-inductive loop (NODE 3). As found for TAK1 in the NF-κB pathway, the MUC1-C/CD CQC motif binds to JAK1. In addition, like NF-κB p65, the MUC1-C/CD SRM functions as a site for direct binding to the STAT3 DBD and for JAK1-mediated pSTAT3 activation []. In turn, pSTAT3 induces MUC1 expression in another auto-inductive inflammatory circuit that parallels the node driving MUC1-C→NF-κB signaling.
